Mitochondrial respiratory chain complex IV
Organism: Schizosaccharomyces pombe 972h-
Complex Portal accession: CPX-9641

Terminal oxidase of the electron transport chain in mitochondria. It accepts electrons from cytochrome c to reduce the oxygen to water and pumps two protons from the matrix side to the intermembrane space. Electrons originating from reduced cytochrome c in the intermembrane space are transferred via the dinuclear copper center of mt:CoII and heme A of mt:CoI to the active site in mt:CoI, a binuclear center formed by heme A3 and a second copper atom. The binuclear center reduces molecular oxygen to 2 water molecules using 4 electrons from cytochrome c in the intermembrane space and 4 protons from the mitochondrial matrix.

Gene Ontology: respiratory chain complex IV (GO:0045277); cytochrome-c oxidase activity (GO:0004129); mitochondrial electron transport, cytochrome c to oxygen (GO:0006123); mitochondrial membrane (GO:0031966); cellular respiration (GO:0045333)

Components:
copper cation (CHEBI:23378)
heme (CHEBI:30413), 2 copies
cox7 (Cytochrome c oxidase subunit 7, UniProt G2TRP5)
cox13 (Cytochrome c oxidase subunit 13, mitochondrial, UniProt O74471)
cox5 (Cytochrome c oxidase polypeptide 5, mitochondrial, UniProt O74988)
cox12 (Cytochrome c oxidase subunit 12, mitochondrial, UniProt O94581)
cox9 (Cytochrome c oxidase subunit 9, mitochondrial, UniProt O94705)
cox1 (Cytochrome c oxidase subunit 1, UniProt P07657)
cox3 (Cytochrome c oxidase subunit 3, UniProt P14575)
cox2 (Cytochrome c oxidase subunit 2, UniProt P21534)
cox4 (Cytochrome c oxidase subunit 4, mitochondrial, UniProt P79010)
cox8 (Cytochrome c oxidase polypeptide VIII, mitochondrial, UniProt Q9P4W1)
cox6 (Cytochrome c oxidase subunit 6, mitochondrial, UniProt Q9UTF6)

EC: 7.1.1.9
Rhea reactions: RHEA:11436
Evidence: biological system reconstruction evidence based on inference from background scientific knowledge used in manual assertion (ECO:0005547)
References: PMID 37939086, PMID 36797353